Ankrah2021 - Genome scale metabolic model of Drosophila gut microbe Acetobacter tropicalis (BioModels MODEL2002040004): Fatty acid synthesis
Organism: Acetobacter tropicalis
1 reaction and 2 genes.

reaction | equation | compartment | EC | gene rule | PMID
PMTCOATA | Coenzyme A + Palmitoyl-ACP (n-C16:0ACP) ⇌ acyl carrier protein + Palmitoyl-CoA (n-C16:0CoA) | cytoplasm | 2.3.1.39 | AtDm6_2559 or AtDm6_2985 | -